Organism: Mus musculus
Source: MitoCarta3.0 (Rath et al. 2021, PMID:33174596)

Members (2):
- Plpbp (pyridoxal phosphate binding protein): (matrix)
- Pnpo (pyridoxine 5'-phosphate oxidase): (matrix)

Mitochondrial pathway: Vitamin B6 metabolism
Parent terms: is a Vitamin metabolism
